MNXR120796: reaction in the MetaNetX namespace

Reaction: CO2 + C31-phthiodiolenone A = C32-carboxyphthiodiolenone + H(+)
Mass and charge balanced.
Compounds:
- CO2 (MNXM13; chebi:16526), CO2, charge 0, SMILES O=C=O
- C31-phthiodiolenone A (MNXM164627; metacycM:CPD-18636), C31H60O3, charge 0, SMILES CCCCCCCCCCCCCCCCCCC[C@@H](O)C[C@H](O)CCC/C=C(\C)C(=O)CC
- C32-carboxyphthiodiolenone (MNXM164630; metacycM:CPD-18673), C32H59O5, charge -1, SMILES CCCCCCCCCCCCCCCCCCC[C@@H](O)C[C@H](O)CCC/C=C(\C)C(=O)C(C)C(=O)[O-]
- H(+) (MNXM1; mnx:PROTON), H, charge 1, SMILES [H+]
EC numbers: 4.1.1.M4

The same reaction in each source database:
- MetaCyc RXN-17268: C32-carboxyphthiodiolenone + H+ => C31-phthiodiolenone A + CO2
- ModelSEED rxn40650: H+ + (4E,9R,11R)-9,11-dihydroxy-2,4-dimethyl-3-oxotriacont-4-enoate = CO2 + (4E)-9,11-dihydroxy-4-methyl-triacont-4-en-3-one
